ZNF264 (Homo sapiens): relations recorded in Comparative Toxicogenomics Database
Pathway Commons computed the links between genes from records about chemicals. Many just mean that two genes share a chemical or a treatment in the cited papers.

ZNF264 is affected by 2,3,7,8-tetrachlorodibenzodioxine [PMID 22574217, 29704546]; CGP 52608 [PMID 28238834]; Copper [PMID 20971185]; FR900359 [PMID 37730182]; N(alpha)-methyl-L-tryptophan [PMID 31054353]; Resveratrol [PMID 23557933]; Selenium [PMID 19244175]; acrolein [PMID 32699268]; alpha-pinene [PMID 32699268]; bazedoxifene [PMID 19914376]; benzo[a]pyrene [PMID 27901495, 30157460]; bisphenol A [PMID 31601247]; cisplatin [PMID 27392435]; doxorubicin [PMID 29803840]; ethyl methanesulfonate [PMID 23649840]; fonofos [PMID 22847954]; formaldehyde [PMID 20655997]; fulvestrant [PMID 31601247]; gallic acid [PMID 34408198]; geraniol [PMID 27683099]; lead(0) [PMID 19921347]; methyl methanesulfonate [PMID 23649840]; ozone [PMID 32699268]; parathion [PMID 22847954]; temozolomide [PMID 31758290].
ZNF264 is affected by terbufos [PMID 22847954]; testosterone enanthate [PMID 17440010]; urethane [PMID 28818685]; valproic acid [PMID 28001369]; volatile organic compound [PMID 32699268].
ZNF264 is in a complex with RORA.